MNXR205349: reaction in the MetaNetX namespace

Reaction: (15Z)-tetracosenoyl-CoA + malonyl-CoA = 3-oxohexacosanoyl-CoA + CO2 + CoA
Not balanced or not checked.
Compounds:
- (15Z)-tetracosenoyl-CoA (MNXM1103643; chebi:74128), C45H76N7O17P3S, charge -4, SMILES CCCCCCCC/C=C\CCCCCCCCCCCCCC(=O)SCCNC(=O)CCNC(=O)[C@H](O)C(C)(C)COP(=O)([O-])OP(=O)([O-])OC[C@H]1O[C@@H](N2C=NC3=C2N=CN=C3N)[C@H](O)[C@@H]1OP(=O)([O-])[O-]
- malonyl-CoA (MNXM1106093; chebi:57384), C24H33N7O19P3S, charge -5, SMILES CC(C)(COP(=O)([O-])OP(=O)([O-])OC[C@H]1O[C@@H](N2C=NC3=C2N=CN=C3N)[C@H](O)[C@@H]1OP(=O)([O-])[O-])[C@@H](O)C(=O)NCCC(=O)NCCSC(=O)CC(=O)[O-]
- 3-oxohexacosanoyl-CoA (MNXM1106079; chebi:73980), C47H80N7O18P3S, charge -4, SMILES CCCCCCCCCCCCCCCCCCCCCCCC(=O)CC(=O)SCCNC(=O)CCNC(=O)[C@H](O)C(C)(C)COP(=O)([O-])OP(=O)([O-])OC[C@H]1O[C@@H](N2C=NC3=C2N=CN=C3N)[C@H](O)[C@@H]1OP(=O)([O-])[O-]
- CO2 (MNXM13; chebi:16526), CO2, charge 0, SMILES O=C=O
- CoA (MNXM727276; chebi:57287), C21H32N7O16P3S, charge -4, SMILES CC(C)(COP(=O)([O-])OP(=O)([O-])OC[C@H]1O[C@@H](N2C=NC3=C2N=CN=C3N)[C@H](O)[C@@H]1OP(=O)([O-])[O-])[C@@H](O)C(=O)NCCC(=O)NCCS

The same reaction in each source database:
- VMH HMR_2332: h + nervonyl coenzyme A + Malonyl-CoA => Carbon dioxide + Coenzyme A + 3-Oxohexacosyl-CoA
